Possible Mus musculus genes, matched automatically to the figure's text: ci, Lbp, Cd14, Tlr4, Tms

Caption: In healthy patients, the gut epithelia form a barrier, connected by tight junction proteins including claudins, occludins and ZO-1, to prevent molecules in the gut lumen from crossing into the blood. However, in diseases including asthma and obesity, tight junctions can become weak, allowing molecules of endotoxin (LPS) to cross into the circulatory system, which can cause an immune response and inflammation. This can occur through several mechanisms; firstly, LPS can bind to TLR-4, which activates the NF-κB signalling pathway and increases the expression of inflammatory cytokines. Secondly, when LPS binds to TLR-4 it can also lead to a signalling cascade that decreases the expression of tight junction proteins, weakening the gut barrier and allowing more LPS to cross. Finally, LPS can be transported into gut cells by chylomicrons, which usually transport fat to the liver and adipose tissues. LPS is taken up by the chylomicrons, they enter the cell and are packaged by the Golgi apparatus, before exiting the cells and into the circulatory system via vesicles.
Paper: Asthma and obesity: endotoxin another insult to add to injury?. Nikita Lad, et al. Clin Sci (Lond). 2021 Dec;135(24):2729-2748. PMC8689194, F2
Pathway figure: Leaky gut barrier leads to systemic inflammation
